Pathway figure: Possible mechanisms of IMS32 cell death under high-glucose and pyruvate-starved conditions
Paper: Immortalized Schwann cell lines as useful tools for pathogenesis-based therapeutic approaches to diabetic peripheral neuropathy. Kazunori Sango, et al. Front Endocrinol (Lausanne). 2024;15(NA). PMC11790431, F3

Caption: Possible mechanisms of IMS32 cell death under high-glucose and pyruvate-starved conditions. Deprivation of exogenous pyruvate reduces TCA cycle intermediates and mitochondrial ATP production, subsequently inhibiting glycolytic flux. Furthermore, enhanced activity of PARP under these conditions contributes to the suppression of glyceraldehyde-3-phosphate dehydrogenase (GAPDH) activity. This cascade results in the inhibition of glycolysis and a metabolic shift toward collateral pathways
